3-oxo-(8Z,11Z,14Z)-eicosatrienoyl-CoA + NADPH + H(+) = (3R)-hydroxy-(8Z,11Z,14Z)-eicosatrienoyl-CoA + NADP(+)
Rhea reaction RHEA:39311

Left side:
- 3-oxo-(8Z,11Z,14Z)-eicosatrienoyl-CoA [(8Z,11Z,14Z)-3-oxoicosa-8,11,14-trienoyl-CoA(4−)]: CHEBI:71481; formula C41H62N7O18P3S, charge -4; SMILES CCCCC/C=C\C/C=C\C/C=C\CCCCC(=O)CC(=O)SCCNC(=O)CCNC(=O)[C@H](O)C(C)(C)COP(=O)([O-])OP(=O)([O-])OC[C@H]1O[C@@H](n2cnc3c(N)ncnc32)[C@H](O)[C@@H]1OP(=O)([O-])[O-]
- NADPH [NADPH(4−)]: CHEBI:57783; formula C21H26N7O17P3, charge -4; SMILES NC(=O)C1=CN([C@@H]2O[C@H](COP(=O)([O-])OP(=O)([O-])OC[C@H]3O[C@@H](n4cnc5c(N)ncnc54)[C@H](OP(=O)([O-])[O-])[C@@H]3O)[C@@H](O)[C@H]2O)C=CC1
- H(+) [hydron]: CHEBI:15378; formula H, charge 1; SMILES [H+]
Right side:
- (3R)-hydroxy-(8Z,11Z,14Z)-eicosatrienoyl-CoA [(3R,8Z,11Z,14Z)-3-hydroxyicosatrienoyl-CoA(4−)]: CHEBI:76411; formula C41H64N7O18P3S, charge -4; SMILES CCCCC/C=C\C/C=C\C/C=C\CCCC[C@@H](O)CC(=O)SCCNC(=O)CCNC(=O)[C@H](O)C(C)(C)COP(=O)([O-])OP(=O)([O-])OC[C@H]1O[C@@H](n2cnc3c(N)ncnc32)[C@H](O)[C@@H]1OP(=O)([O-])[O-]
- NADP(+) [NADP(3−)]: CHEBI:58349; formula C21H25N7O17P3, charge -3; SMILES NC(=O)c1ccc[n+]([C@@H]2O[C@H](COP(=O)([O-])OP(=O)([O-])OC[C@H]3O[C@@H](n4cnc5c(N)ncnc54)[C@H](OP(=O)([O-])[O-])[C@@H]3O)[C@@H](O)[C@H]2O)c1
Reaction SMILES (left to right): CCCCC/C=C\C/C=C\C/C=C\CCCCC(=O)CC(=O)SCCNC(=O)CCNC(=O)[C@H](O)C(C)(C)COP(=O)([O-])OP(=O)([O-])OC[C@H]1O[C@@H](N2C=NC3=C2N=CN=C3N)[C@H](O)[C@@H]1OP(=O)([O-])[O-].NC(=O)C1=CN([C@@H]2O[C@H](COP(=O)([O-])OP(=O)([O-])OC[C@H]3O[C@@H](N4C=NC5=C4N=CN=C5N)[C@H](OP(=O)([O-])[O-])[C@@H]3O)[C@@H](O)[C@H]2O)C=CC1.[H+]>>CCCCC/C=C\C/C=C\C/C=C\CCCC[C@@H](O)CC(=O)SCCNC(=O)CCNC(=O)[C@H](O)C(C)(C)COP(=O)([O-])OP(=O)([O-])OC[C@H]1O[C@@H](N2C=NC3=C2N=CN=C3N)[C@H](O)[C@@H]1OP(=O)([O-])[O-].NC(=O)C1=CC=C[N+]([C@@H]2O[C@H](COP(=O)([O-])OP(=O)([O-])OC[C@H]3O[C@@H](N4C=NC5=C4N=CN=C5N)[C@H](OP(=O)([O-])[O-])[C@@H]3O)[C@@H](O)[C@H]2O)=C1
Status: approved, chemically balanced.
Gene Ontology function: GO:0018454 acetoacetyl-CoA reductase activity
Specific form of: a long-chain (3R)-hydroxyacyl-CoA + NADP(+) = a long-chain 3-oxo-fatty acyl-CoA + NADPH + H(+) (RHEA:87639)

Enzymes curated in Swiss-Prot (7 proteins, 7 organisms):
- Homo sapiens (Human): HSD17B12, Very-long-chain 3-oxoacyl-CoA reductase (Q53GQ0; experimental; PMID:12482854)
- Anas platyrhynchos (Mallard) (Anas boschas): HSD17B12, Very-long-chain 3-oxoacyl-CoA reductase (O57314; by similarity)
- Bos taurus (Bovine): HSD17B12, Very-long-chain 3-oxoacyl-CoA reductase (Q5E9H7; by similarity)
- Macaca fascicularis (Crab-eating macaque) (Cynomolgus monkey): HSD17B12, Very-long-chain 3-oxoacyl-CoA reductase (Q4R5G7; by similarity)
- Mus musculus (Mouse): Hsd17b12, Very-long-chain 3-oxoacyl-CoA reductase (O70503; by similarity)
- Rattus norvegicus (Rat): Hsd17b12, Very-long-chain 3-oxoacyl-CoA reductase (Q6P7R8; by similarity)
- Xenopus tropicalis (Western clawed frog) (Silurana tropicalis): hsd17b12, Very-long-chain 3-oxoacyl-CoA reductase (Q28IU1; by similarity)

Literature: PMID:12482854
